Type: protein
Organism: Homo sapiens

Curated causal relations that act on it:
NPR1 (Atrial natriuretic peptide receptor 1) up-regulates the activity of [this protein] by phosphorylation.
  Evidence (PMID 23363605; Homo sapiens): On TORC1 inhibition by rapamycin treatment or nutrient limitation, Npr1 phosphorylates and activates [this protein] and Orm2, which in turn promotes synthesis of complex sphingolipids downstream of SPT. Thus Npr1 directly phosphorylates [this protein] and Orm2 downstream of TORC1.

Regulated entity: ORM1
Identifier: P02763
Protein name: Alpha-1-acid glycoprotein 1